ANKRD18DP (Homo sapiens): relations recorded in Comparative Toxicogenomics Database

ANKRD18DP is affected by valproic acid [PMID 29154799].